Amino acid metabolism: Cysteine and Methionine metabolism in Plasmodium falciparum 3D7
Subsystem of iAM_Pf480, a genome-scale metabolic model of Plasmodium falciparum 3D7. It holds 1 reaction and 2 genes.
The model file names no subsystems; reactions are grouped by the subsystem or pathway that their identifiers have in BiGG, VMH, KEGG or MetaCyc, so a group may be only a fragment of its pathway.

- S-Adenosyl-L-methionine + DNA ⇌ S-Adenosyl-L-homocysteine + DNA 5-methylcytosine + H+ in the cytosol. DNA (cytosine-5-)-methyltransferase (EC 2.1.1.37), encoded by DNMT [PF3D7_0727300] or PF3D7_1303100. KEGG R00380; MetaNetX MNXR97627.